MetJ regulon
Enterobacter sp. 638, RegPrecise 3

Biological process: Methionine metabolism; Methionine biosynthesis
Effector: S-adenosylmethionine
Regulator family: MetJ
Regulator locus tag: Ent638_4036
Regulog: MetJ - Enterobacteriales
Regulator type: Transcription factor
Regulation mode: repressor
Size: 29 genes in 19 operons
Method: comparative genomics reconstruction; positions are relative to the first gene's start codon

Regulated operons:
- metE2. Site: AGAAGTCT-(0)-AAATATTC at -70 (score 5.9). Genes: metE2 (Ent638_1987): Methionine synthase II, vitamin-B12 independent (EC 2.1.1.14).
- mmuP-mmuM. Site: GGATGTTT-(0)-AGATGTCC at -10 (score 6.5). Genes: mmuP (Ent638_0827): S-methylmethionine transporter; mmuM (Ent638_0828): Homocysteine S-methyltransferase (EC 2.1.1.10).
- mtnA. Site: AGACATTT-(0)-AGACGTCT at -76 (score 7.1). Genes: mtnA (Ent638_1140): Methylthioribose-1-phosphate isomerase (EC 5.3.1.23).
- ahpC. Site: GGAAGTAC-(0)-AGATGTCC at -10 (score 5.7). Genes: ahpC (Ent638_1145): Alkyl hydroperoxide reductase protein C (EC 1.6.4.-).
- metJ. Site: GGACATCT-(0)-AAACTTCT at -200 (score 5.9). Genes: metJ (Ent638_4036): S-adenosylmethionine-responsive transcriptional repressor MetJ.
- mtnB-mtnC-mtnD. Site: AGACGCTT-(0)-AGACGTCT at -57 (score 6.8). Genes: mtnB (Ent638_1143): Methylthioribulose-1-phosphate dehydratase (EC 4.2.1.109); mtnC (Ent638_1142): 2,3-diketo-5-methylthiopentyl-1-phosphate enolase-phosphatase (EC 3.1.3.77); mtnD (Ent638_1141): 1,2-dihydroxy-3-keto-5-methylthiopentene dioxygenase (EC 1.13.11.54).
- metE. Site: AAACATCT-(0)-GGACGTCC at -176 (score 6.3). Genes: metE (Ent638_3967): 5-methyltetrahydropteroyltriglutamate--homocysteine methyltransferase (EC 2.1.1.14).
- metA. Site: GGATGTCT-(0)-AAACGTTT at -43 (score 6.9). Genes: metA (Ent638_0217): Homoserine O-succinyltransferase (EC 2.3.1.46).
- mtnK. Site: AGACGTCT-(0)-AAATGTCT at -44 (score 7.4). Genes: mtnK (Ent638_1139): 5-methylthioribose kinase (EC 2.7.1.100).
- metN-metI-metQ. Site: AGACGTCT-(0)-GGATGCCT at -100 (score 6.6). Genes: metN (Ent638_0737): Methionine ABC transporter ATP-binding protein; metI (Ent638_0736): Methionine ABC transporter permease protein; metQ (Ent638_0735): Methionine ABC transporter substrate-binding protein.
- metR. Site: GGACGTCC-(0)-AGATGTTT at -87 (score 6.6). Genes: metR (Ent638_3968): Homocysteine-responsive transcriptional regulator of methionine metabolism, LysR family.
- metB-metL. Site: AGATGTCC-(0)-AGATGTAT at -85 (score 6.8). Genes: metB (Ent638_4035): Cystathionine gamma-synthase (EC 2.5.1.48); metL (Ent638_4034): Aspartokinase (EC 2.7.2.4) / Homoserine dehydrogenase (EC 1.1.1.3).
- metF. Site: AGACGTCT-(0)-AAATGGAT at -64 (score 6.6). Genes: metF (Ent638_4033): 5,10-methylenetetrahydrofolate reductase (EC 1.5.1.20).
- metC. Site: GGACGTCC-(0)-AGACGGAT at -34 (score 6.1). Genes: metC (Ent638_3418): Cystathionine beta-lyase (EC 4.4.1.8).
- mtnX-mtnY-mtnZ-COG5276. Site: GGACATCC-(0)-GGATGGCT at -116 (score 5.5). Genes: mtnX (Ent638_1135): Predicted methylthioribose ABC transporter, ATP-binding protein; mtnY (Ent638_1136): Predicted methylthioribose ABC transporter, permease protein; mtnZ (Ent638_1137): Predicted methylthioribose ABC transporter, substrate-binding protein; COG5276 (Ent638_1138): Hypothetical protein, COG5276 family.
- mccA-mccB. Site: AGCCAGCT-(0)-TAACGGCT at -140 (score 4.8). Genes: mccA (Ent638_1770): Cystathionine beta-synthase (EC 4.2.1.22); mccB (Ent638_1769): Cystathionine gamma-lyase (EC 4.4.1.1).
- btuB. Site: AGCTGTCT-(0)-GGACATCC at -270 (score 5.6). Genes: btuB (Ent638_4020): TonB-dependent outer membrane transporter for vitamin B12.
- metK. Site: AGACGTCC-(0)-AGATGTTA at -144 (score 5.9). Genes: metK (Ent638_3346): S-adenosylmethionine synthetase (EC 2.5.1.6).
- mtnE. Site: AGACGTCT-(0)-AAGCGTCT at -83 (score 6.8). Genes: mtnE (Ent638_1144): Methionine aminotransferase.
